Transcription factor: Aire (autoimmune regulator)
Species: Mus musculus
Database: TRRUST v2
Content: regulatory links found by sentence-based text mining and checked by hand

Activated targets (1):
- F11 (coagulation factor XI): PMID 22203960

Targets, direction not stated (1):
- Bmp2 (bone morphogenetic protein 2): PMID 23850677
